Pathway: IMP biosynthesis via de novo pathway
Organism: Jannaschia sp. (strain CCS1)

Class: Purine metabolism

Sub-pathway: 5-amino-1-(5-phospho-D-ribosyl)imidazole from N(2)-formyl-N(1)-(5-phospho-D-ribosyl)glycinamide
Step 1 of 2: Phosphoribosylformylglycinamidine synthase subunit PurL, gene purL (Jann_2173), UniProt Q28QC2, EC 6.3.5.3
  N(2)-formyl-N(1)-(5-phospho-beta-D-ribosyl)glycinamide + L-glutamine + ATP + H2O = 2-formamido-N(1)-(5-O-phospho-beta-D-ribosyl)acetamidine + L-glutamate + ADP + phosphate + H(+) [RHEA:17129]
  Location: Cytoplasm
  Evidence for the pathway: by sequence model
Step 1 of 2: Phosphoribosylformylglycinamidine synthase subunit PurQ, gene purQ (Jann_2543), UniProt Q28PA2, EC 6.3.5.3, 3.5.1.2
  N(2)-formyl-N(1)-(5-phospho-beta-D-ribosyl)glycinamide + L-glutamine + ATP + H2O = 2-formamido-N(1)-(5-O-phospho-beta-D-ribosyl)acetamidine + L-glutamate + ADP + phosphate + H(+) [RHEA:17129]
  L-glutamine + H2O = L-glutamate + NH4(+) [RHEA:15889]
  Location: Cytoplasm
  Function: Part of the phosphoribosylformylglycinamidine synthase complex involved in the purines biosynthetic pathway. Catalyzes the ATP-dependent conversion of formylglycinamide ribonucleotide (FGAR) and glutamine to yield formylglycinamidine ribonucleotide (FGAM) and glutamate. The FGAM synthase complex is composed of three subunits. PurQ produces an ammonia molecule by converting glutamine to glutamate. PurL transfers the ammonia molecule to FGAR to form FGAM in an ATP-dependent manner. PurS interacts with PurQ and PurL and is thought to assist in the transfer of the ammonia molecule from PurQ to PurL.
  Evidence for the pathway: by sequence model
Step 2 of 2: Phosphoribosylformylglycinamidine cyclo-ligase, gene purM (Jann_1836), UniProt Q28RA9, EC 6.3.3.1
  2-formamido-N(1)-(5-O-phospho-beta-D-ribosyl)acetamidine + ATP = 5-amino-1-(5-phospho-beta-D-ribosyl)imidazole + ADP + phosphate + H(+) [RHEA:23032]
  Location: Cytoplasm
  Evidence for the pathway: by sequence model

Sub-pathway: 5-amino-1-(5-phospho-D-ribosyl)imidazole-4-carboxamide from 5-amino-1-(5-phospho-D-ribosyl)imidazole-4-carboxylate
Step 1 of 2: Phosphoribosylaminoimidazole-succinocarboxamide synthase, gene purC (Jann_2545), UniProt Q28PA0, EC 6.3.2.6
  5-amino-1-(5-phospho-D-ribosyl)imidazole-4-carboxylate + L-aspartate + ATP = (2S)-2-[5-amino-1-(5-phospho-beta-D-ribosyl)imidazole-4-carboxamido]succinate + ADP + phosphate + 2 H(+) [RHEA:22628]
  Evidence for the pathway: by sequence model

Sub-pathway: 5-formamido-1-(5-phospho-D-ribosyl)imidazole-4-carboxamide from 5-amino-1-(5-phospho-D-ribosyl)imidazole-4-carboxamide (10-formyl THF route)
Step 1 of 1: Bifunctional purine biosynthesis protein PurH, gene purH (Jann_4042), UniProt Q28K03, EC 2.1.2.3, 3.5.4.10
  (6R)-10-formyltetrahydrofolate + 5-amino-1-(5-phospho-beta-D-ribosyl)imidazole-4-carboxamide = 5-formamido-1-(5-phospho-D-ribosyl)imidazole-4-carboxamide + (6S)-5,6,7,8-tetrahydrofolate [RHEA:22192]
  IMP + H2O = 5-formamido-1-(5-phospho-D-ribosyl)imidazole-4-carboxamide [RHEA:18445]
  Evidence for the pathway: by sequence model

Sub-pathway: IMP from 5-formamido-1-(5-phospho-D-ribosyl)imidazole-4-carboxamide
Step 1 of 1: Bifunctional purine biosynthesis protein PurH, gene purH (Jann_4042), UniProt Q28K03, EC 2.1.2.3, 3.5.4.10
  (6R)-10-formyltetrahydrofolate + 5-amino-1-(5-phospho-beta-D-ribosyl)imidazole-4-carboxamide = 5-formamido-1-(5-phospho-D-ribosyl)imidazole-4-carboxamide + (6S)-5,6,7,8-tetrahydrofolate [RHEA:22192]
  IMP + H2O = 5-formamido-1-(5-phospho-D-ribosyl)imidazole-4-carboxamide [RHEA:18445]
  Evidence for the pathway: by sequence model
